An enzyme

[Reaction]
- Hydrolysis of proteins, including basement membrane collagen and azocasein. Preferential cleavage: Arg-Arg! in small molecule substrates including Z-Arg-Arg!NHMec

The enzyme described above: histolysain
EC 3.4.22.35
Class: Hydrolases > Acting on peptide bonds (peptidases) > Cysteine endopeptidases
Also called: histolysin; Entamoeba histolytica cysteine proteinase; amebapain; Entamoeba histolytica cysteine protease; Entamoeba histolytica neutral thiol proteinase

[Comment]
- From the protozoan, Entamoeba histolytica. In peptidase family C1 (papain family)

[Orthologs]
- histolysain (EHCP, K08570)

[History]
- EC 3.4.22.35 created 1992

[References]
- Lushbaugh WB et al. Entamoeba histolytica: purification of cathepsin B. Exp Parasitol 59:328-36 (1985) PMID:2860002
- Luaces AL and Barrett AJ. Affinity purification and biochemical characterization of histolysin, the major cysteine proteinase of Entamoeba histolytica. Biochem J 250:903-9 (1988) PMID:2898937
